1-deoxy-D-xylulose 5-phosphate biosynthesis in Gluconobacter oxydans (strain 621H) (Gluconobacter suboxydans)

Class: Metabolic intermediate biosynthesis

Sub-pathway: 1-deoxy-D-xylulose 5-phosphate from D-glyceraldehyde 3-phosphate and pyruvate
Step 1 of 1: 1-deoxy-D-xylulose-5-phosphate synthase, gene dxs (GOX0252), UniProt Q5FUB1, EC 2.2.1.7
  D-glyceraldehyde 3-phosphate + pyruvate + H(+) = 1-deoxy-D-xylulose 5-phosphate + CO2 [RHEA:12605]
  Cofactors: Mg(2+), thiamine diphosphate
  Evidence for the pathway: by sequence model
